MNXR122433: reaction in the MetaNetX namespace

Reaction: 2 (+)-sesamin + O2 = 2 Sesamolin
Mass and charge balanced.
Compounds:
- (+)-sesamin (MNXM725948; chebi:66470), C20H18O6, charge 0, SMILES C1=CC2=C(C=C1[C@H]1OC[C@H]3[C@@H]1CO[C@@H]3C1=CC3=C(C=C1)OCO3)OCO2
- O2 (MNXM735438; chebi:15379), O2, charge 0, SMILES O=O
- Sesamolin (MNXM9358; chebi:175751), C20H18O7, charge 0, SMILES C1=C(O[C@H]2OC[C@H]3[C@@H]2CO[C@@H]3C2=CC=C3OCOC3=C2)C=C2OCOC2=C1
EC numbers: 1

The same reaction in each source database:
- MetaCyc RXN-8705: 2 (+)-sesamin + dioxygen => 2 (+)-sesamolin
- ModelSEED rxn42612: O2 + 2 (+)-sesamin = 2 (+)-sesamolin
